Organism: Caenorhabditis elegans

Sub-pathway: myo-inositol from D-glucose 6-phosphate
Step 2 of 2: Inositol monophosphatase ttx-7, gene ttx-7, UniProt Q19420, EC 3.1.3.25, 3.1.3.94
  a myo-inositol phosphate + H2O = myo-inositol + phosphate [RHEA:24056]
  alpha-D-galactose 1-phosphate + H2O = D-galactose + phosphate [RHEA:29315]
  Cofactors: Mg(2+)
  Regulation: Inhibited by Li(+), Ca(2+) and Mn(2+), but also by Mg(2+) at concentrations above 3 mM.
  Location: Cytoplasm
  Function: Responsible for the provision of inositol required for synthesis of phosphatidylinositol and polyphosphoinositides. Has broad substrate specificity and can use myo-inositol monophosphates, myo-inositol 1,3-diphosphate, myo-inositol 1,4-diphosphate, scyllo-inositol-phosphate, D-galactose 1-phosphate, glucose-1-phosphate, glucose-6-phosphate, fructose-1-phosphate, beta-glycerophosphate, and 2'-AMP as substrates (By similarity). Required in central interneurons of the mature nervous system for correct localization of synaptic components. Required for thermotaxis.

Pathway: myo-inositol biosynthesis (polyol metabolism) in Caenorhabditis elegans.
